Caption: Changes after Ins and Rn addition to astrocytes in primary culture. Rn facilitates the effects of insulin, increasing cell viability and proliferation, along with the expression of anti-inflammatory mediators, such as PPAR-γ, and inhibiting that of pro-inflammatory mediators, such as COX-2. Furthermore, Rn potentiated the effect of insulin on the expression of an antioxidant enzyme (Mn-SOD), the components of the AKT-eNOS pathway, and the ERK signaling pathway.
Paper: Facilitation of Insulin Effects by Ranolazine in Astrocytes in Primary Culture. Adrián Jordá, et al. Int J Mol Sci. 2022 Oct;23(19):11969. PMC9569909, F10
Pathway figure: Facilitation of Insulin Effects by Ranolazine in Astrocytes in Primary Culture
